# MBOAT1
Organism: Homo sapiens
Identifier: Q6ZNC8
Protein name: Membrane-bound glycerophospholipid O-acyltransferase 1

Regulation collected from pathway and interaction resources:
1. FOXP3 (Forkhead box protein P3) regulates transcription of MBOAT1 [HTRIdb; PMID 20554955]

Intercellular roles and location: intracellular, transmembrane